PCDHGA11: pathway-derived functional interactions
Reactome functional interaction network. Organism: Homo sapiens.

PCDHGA11 is acted on by [catalysis, same complex, shared input] CTNNB1.
PCDHGA11 is acted on by [expression control] EP300.
PCDHGA11 is functionally linked, without direction, to [same complex, shared input] ACTA1, ACTA2, ACTB, ACTBL2, ACTC1, ACTG1, ACTG2, CTNNA2.
PCDHGA11 is functionally linked, without direction, to [same complex] CTNNA1, CTNNA3, CTNNAL1.
PCDHGA11 is functionally linked, without direction, to [shared input] CDH1, CDH10, CDH11, CDH12, CDH13, CDH15, CDH16, CDH17, CDH18, CDH19, CDH20, CDH22, CDH23, CDH24, CDH3, CDH4, CDH5, CDH6, CDH7, CDH8, CDH9, CDHR1, CDHR2, CELSR1, CELSR2, CELSR3, DCHS1, FAT1, FAT2, PCDH1, PCDH10, PCDH11X, PCDH11Y, PCDH12, PCDH15, PCDH20, PCDH7, PCDH8, PCDH9, PCDHA1, PCDHA10, PCDHA11, PCDHA12, PCDHA13, PCDHA2, PCDHA3, PCDHA4, PCDHA5, PCDHA6, PCDHA7, PCDHA8, PCDHA9, PCDHAC1, PCDHAC2, PCDHB1, PCDHB10, PCDHB11, PCDHB12, PCDHB13, PCDHB14, PCDHB15, PCDHB16, PCDHB2, PCDHB3, PCDHB4, PCDHB5, PCDHB6, PCDHB7, PCDHB8, PCDHGA1, PCDHGA10, PCDHGA12, PCDHGA2, PCDHGA3, PCDHGA5, PCDHGA6, PCDHGA7, PCDHGA8, PCDHGB1, PCDHGB2, PCDHGB4, PCDHGB6, PCDHGB7, PCDHGC3, PCDHGC4, PCDHGC5.